# L-3,4-Dihydroxybutan-2-one 4-phosphate
KEGG compound C15556
Also called: 1-Deoxy-L-glycero-tetrulose 4-phosphate; 2-Hydroxy-3-oxobutyl phosphate

## Properties
- Formula: C4H9O6P
- Exact mass: 184.0137
- Mol weight: 184.08

## Reactions
- 5-Amino-6-(1-D-ribitylamino)uracil + L-3,4-Dihydroxybutan-2-one 4-phosphate <=> 6,7-Dimethyl-8-(D-ribityl)lumazine + 2 H2O + Orthophosphate (R04457, EC 2.5.1.78)
- D-Ribulose 5-phosphate <=> L-3,4-Dihydroxybutan-2-one 4-phosphate + Formate (R07281, EC 4.1.99.12)

## Pathways
- Riboflavin metabolism (map00740)
- Metabolic pathways (map01100)
- Biosynthesis of secondary metabolites (map01110)
- Biosynthesis of cofactors (map01240)

## Modules
- Riboflavin biosynthesis, plants and bacteria, GTP => riboflavin/FMN/FAD (M00125)
- Riboflavin biosynthesis, fungi, GTP => riboflavin/FMN/FAD (M00911)

## Cross-references
- PubChem: 17396548
- ChEBI: 50606
- J-GLOBAL: J1.171.796I
